Caption: Schematic presentation of the signaling pathway for LPS-induced PI3K/PKCδ-dependent CHL1 expression in cultured astrocytes from early postnatal mouse cerebral cortex.
Paper: Phosphatidylinositol 3-kinase/protein kinase Cδ activation induces close homolog of adhesion molecule L1 (CHL1) expression in cultured astrocytes. Junfang Wu, et al. Glia. ;58(3):315-328. PMC2795071, F10
Pathway figure: Schematic presentation of the signaling pathway for LPS-induced PI3K/PKCD-dependent CHL1 expression in cultured astrocytes from early postnatal mouse cerebral cortex
